A human disease entry

## Genes
C2orf37 (DDB1 and CUL4 associated factor 17)

The disease described above: Woodhouse-Sakati syndrome
KEGG disease H00682
Also called: Hypogonadism, alopecia, diabetes mellitus, mental retardation, and extrapyramidal syndrome
Category: Congenital malformation

Woodhouse-Sakati syndrome (WSS) is a rare autosomal recessive disorder that encompasses alopecia, hypogonadism, diabetes mellitus, mental retardation, and extrapyramidal signs. Additional manifestations include sensorineural hearing loss, seizures, T-wave abnormalities on ECG, and polyneuropathy. The syndrome is caused by mutation of the C2orf37 gene encoding a nucleolar protein.

## Classification
Human diseases in ICD-11 classification > 05 Endocrine, nutritional or metabolic diseases > Endocrine diseases > Disorders of the pituitary hormone system > 5A61  Hypofunction or certain other specified disorders of pituitary gland

## Cross-references
ICD-11: 5A61.Y
MeSH: C536742
OMIM: 241080

## References
Medica I et al. Woodhouse-Sakati syndrome: case report and symptoms review. Genet Couns 18:227-31 (2007)
Alazami AM et al. Mutations in C2orf37, encoding a nucleolar protein, cause hypogonadism, alopecia, diabetes mellitus, mental retardation, and extrapyramidal syndrome. Am J Hum Genet 83:684-91 (2008) doi:10.1016/j.ajhg.2008.10.018
Alazami AM et al. C2orf37 mutational spectrum in Woodhouse-Sakati syndrome patients. Clin Genet 78:585-90 (2010) doi:10.1111/j.1399-0004.2010.01441.x
Ben-Omran T et al. Phenotypic heterogeneity in Woodhouse-Sakati syndrome: Two new families with a mutation in the C2orf37 gene. Am J Med Genet A 155:2647-53 (2011) doi:10.1002/ajmg.a.34219
